Curated chemical-gene interactions, Comparative Toxicogenomics Database
Organism: Danio rerio

The compound results in decreased activity of protein:
- ache (PMID 22898132)

The compound results in increased expression of mRNA:
- pck1 (PMID 17446233)

Effects on cell and tissue processes:
- the compound results in increased ATP biosynthetic process, in Eye, Mitochondria (PMID 31948334)
- [bisphenol A affects glucose homeostasis] which results in increased abundance of the compound, in Embryo, Nonmammalian (PMID 33471154)
- [bisphenol S affects glucose homeostasis] which results in increased abundance of the compound, in Embryo, Nonmammalian (PMID 33471154)
- [betulin affects glucose import] which results in increased import of the compound, in Testis (PMID 33722738)
- [Alloxan affects glucose metabolic process] which results in increased abundance of the compound, in Embryo, Nonmammalian (PMID 36089001)
- [bisphenol A affects glucose metabolic process] which results in increased abundance of the compound, in Embryo, Nonmammalian (PMID 36106391)
- glimepiride inhibits the reaction [[Alloxan affects glucose metabolic process] which results in increased abundance of the compound], in Embryo, Nonmammalian (PMID 36089001)
- [mefentrifluconazole affects glucose metabolic process] which affects the abundance of the compound, in Liver (PMID 34999168)
- nimbin analog inhibits the reaction [glimepiride inhibits the reaction [[Alloxan affects glucose metabolic process] which results in increased abundance of the compound]], in Embryo, Nonmammalian (PMID 36089001)
- the compound results in increased mitochondrial cytochrome c oxidase assembly, in Eye (PMID 31948334)
- the compound results in increased mitochondrial respiratory chain complex I assembly, in Eye (PMID 31948334)
- the compound results in increased mitochondrial respiratory chain complex II assembly, in Eye (PMID 31948334)
- the compound results in increased mitochondrial respiratory chain complex III assembly, in Eye (PMID 31948334)
- [ammonium 2,3,3,3-tetrafluoro-2-(heptafluoropropoxy)-propanoate results in increased positive regulation of detection of glucose] which affects the abundance of the compound, in Embryo, Nonmammalian (PMID 32540561)
- [perfluoro-3,6,9-trioxatridecanoic acid results in increased positive regulation of detection of glucose] which affects the abundance of the compound, in Embryo, Nonmammalian (PMID 32540561)
- [perfluorooctanoic acid results in increased positive regulation of detection of glucose] which affects the abundance of the compound, in Embryo, Nonmammalian (PMID 32540561)
- ent-epiafzelechin-(2alpha-O-7,4alpha-8)-ent-epicatechin-(2alpha-O-7,4alpha-8)-ent-afzelechin inhibits the reaction [the compound results in increased vasodilation], in Embryo, Nonmammalian, Retina, Retinal Vessels (PMID 24131240)
- the compound results in increased vasodilation, in Embryo, Nonmammalian, Retina, Retinal Vessels (PMID 24131240)

Compound: Glucose (MeSH D005947)
